EWSR1 (Homo sapiens): relations recorded in Comparative Toxicogenomics Database
Pathway Commons computed the links between genes from records about chemicals. Many just mean that two genes share a chemical or a treatment in the cited papers.

EWSR1 has its expression controlled by NOG [PMID 27188386].
EWSR1 has its state changed by OGA.
EWSR1 is affected by (+)-catechin [PMID 15465739]; 14-Deoxy-11,12-didehydroandrographolide [PMID 22101062]; 17beta-hydroxy-17-methylestra-4,9,11-trien-3-one [PMID 17220478]; 2-methylcholine [PMID 21179406]; Arsenic Trioxide [PMID 25419056]; Cuprizon [PMID 34122009]; N(alpha)-methyl-L-tryptophan [PMID 31054353]; Resveratrol [PMID 23557933]; Selenium [PMID 19244175]; Vitamin E [PMID 19244175]; acrolein [PMID 32699268]; acrylamide [PMID 32763439]; alpha-pinene [PMID 32699268]; aristolochic acid A [PMID 33212167]; atrazine [PMID 22378314]; benzatropine [PMID 34122009]; benzo[a]pyrene [PMID 30157460]; bisphenol A [PMID 29275510, 32156529, 33221593, 34186270]; carbamazepine [PMID 25979313]; clozapine [PMID 34122009]; diuron [PMID 35967413]; dorsomorphin [PMID 27188386]; doxorubicin [PMID 29803840]; enzyme inhibitor [PMID 23301498]; geraniol [PMID 27683099].
EWSR1 is affected by glycidyl methacrylate [PMID 36641056]; hydrogen peroxide [PMID 20044591]; ivermectin [PMID 32959892]; lead(0) [PMID 19921347]; lipopolysaccharide [PMID 35953652]; ozone [PMID 32699268]; perfluorooctanoic acid [PMID 26879310]; piroxicam [PMID 21858171]; propofol [PMID 35953652]; quinomethionate [PMID 15387888]; ribonucleotide; romidepsin [PMID 15849726]; rotenone [PMID 29955902]; sevoflurane [PMID 35953652]; silicon dioxide [PMID 25895662]; sirolimus [PMID 15782132]; sunitinib [PMID 31533062]; trichostatin A [PMID 26272509, 27188386, 28542535]; valproic acid [PMID 17292431, 25979313, 27188386, 29154799]; volatile organic compound [PMID 32699268]; vorinostat [PMID 27188386].
EWSR1 is in a complex with BRD4; NDRG1.